EC 1.1.1.141: 15-hydroxyprostaglandin dehydrogenase (NAD+) (BRENDA) (part 5 of 5)

Kim, H.; Lee, H.; Lim, K.; Surh, Y.; Na, H. 15-Deoxy-DELTA12,14-prostaglandin J2 induces expression of 15-hydroxyprostaglandin dehydrogenase through Elk-1 activation in human breast cancer MDA-MB-231 cells (2014), Mutat. Res., 768, 6-15.
Organisms: Homo sapiens
Protein: HPGD (P15428)
Natural substrates and products: prostaglandin E2 + NAD+ -> 15-oxoprostaglandin E2 + NADH + H+
Cofactors: NAD+
Expression: up-regulated (15-deoxy-DELTA(12,14)-prostaglandin J2 upregulates the expression and the activity of the enzyme through reactive oxygen species-mediated activation of extracellular-signal related kinase1/2 and subsequently Elk-1 in human breast cancer MDA-MB-231 cells)
Source tissue: MDA-MB-231 cell
Names used: 15-PGDH

Sola-Villa, D.; Dilme, J.F.; Rodriguez, C.; Soto, B.; Vila, L.; Escudero, J.R.; Martinez-Gonzalez, J.; Camacho, M. Expression and cellular localization of 15-hydroxy-prostaglandin-dehydrogenase in abdominal aortic aneurysm (2015), PLoS ONE, 10, e0136201.
Organisms: Homo sapiens
Protein: HPGD (P15428)
Natural substrates and products: (5Z,13E,15S)-11alpha,15-dihydroxy-9-oxoprost-5,13-dienoate + NAD+ -> (5Z,13E)-11alpha-hydroxy-9,15-dioxoprost-5,13-dienoate + NADH + H+
Substrates and products: prostaglandin E2 + NAD+ -> 15-oxoprostaglandin E2 + NADH + H+
Cofactors: NAD+
Expression: up-regulated (enzyme mRNA levels are significantly higher in aorta samples from patients undergoing abdominal aortic aneurysm repair than in those from healthy multiorgan donors)
Source tissue: aorta; microvascular endothelial cell
Names used: 15-hydroxy-prostaglandin-dehydrogenase; 15-PGDH; NAD+-linked 15-hydroxyprostaglandin dehydrogenase

Lee, J.; Zhong, X.; Lee, J.; Surh, Y.; Na, H. 15-Keto prostaglandin E2 induces heme oxygenase-1 expression through activation of Nrf2 in human colon epithelial CCD 841 CoN cells (2020), Arch. Biochem. Biophys., 679, 108162 .
Organisms: Homo sapiens
Protein: HPGD (P15428)
Natural substrates and products: (5Z,13E,15S)-11alpha,15-dihydroxy-9-oxoprost-5,13-dienoate + NAD+ -> (5Z,13E)-11alpha-hydroxy-9,15-dioxoprost-5,13-dienoate + NADH + H+
Function: metabolism (the enzyme is a tumor suppressor in various malignancies including colon cancer. The product (5Z,13E)-11alpha-hydroxy-9,15-dioxoprost-5,13-dienoate (15-keto PGE2) stimulates the Nrf2-HO-1 axis through the generation of ROS in normal colon epithelial cells, which contributes to the potential role of this lipid mediator in preventing cancer development associated with oxidative stress and inflammatory tissue damage)
Source tissue: CCD-841 cell
Names used: 15-PGDH; NAD+-dependent 15-hydroxyprostaglandin dehydrogenase

Yao, L.; Chen, W.; Song, K.; Han, C.; Gandhi, C.R.; Lim, K.; Wu, T. 15-hydroxyprostaglandin dehydrogenase (15-PGDH) prevents lipopolysaccharide (LPS)-induced acute liver injury (2017), PLoS ONE, 12, e0176106 .
Organisms: Mus musculus
Protein: Hpgd (Q8VCC1)
Natural substrates and products: (5Z,13E,15S)-11alpha,15-dihydroxy-9-oxoprost-5,13-dienoate + NAD+ -> (5Z,13E)-11alpha-hydroxy-9,15-dioxoprost-5,13-dienoate + NADH + H+ (the enzyme catalyzes the oxidation of the 15(S)-hydroxyl group of prostaglandin E2 (PGE2), converting the proinflammatory PGE2 to the anti-inflammatory 15-keto-PGE2 (an endogenous ligand for peroxisome proliferator-activated receptor-gamma [PPAR-gamma]))
Substrates and products: (5Z,13E,15S)-11alpha,15-dihydroxy-9-oxoprost-5,13-dienoate + NAD+ -> (5Z,13E)-11alpha-hydroxy-9,15-dioxoprost-5,13-dienoate + NADH + H+
Cofactors: NAD+
Function: metabolism (NAD+-dependent 15-hydroxyprostaglandin dehydrogenase protects against LPS/GalN-induced liver injury and the effect is mediated via 15-keto-PGE2, which activates PPAR-gamma in Kupffer cells and thus inhibits their ability to produce inflammatory cytokines)
Source tissue: liver (generation of transgenic mice with targeted expression of 15-hydroxyprostaglandin dehydrogenase in the liver)
Application: drug development (induction of 15-hydroxyprostaglandin dehydrogenase expression or utilization of 15-keto-PGE2 analogue may have therapeutic benefits for the treatment of endotoxin-associated liver inflammation/injury)
Names used: 15-PGDH; NAD+-dependent 15-hydroxyprostaglandin dehydrogenase